Organism: Bacillus subtilis (strain 168)

Sub-pathway: 2-dehydro-3-deoxy-D-gluconate from pectin
Step 2 of 5: Pectate lyase, gene pel (BSU07560), UniProt P39116, EC 4.2.2.2
  Eliminative cleavage of (1->4)-alpha-D-galacturonan to give oligosaccharides with 4-deoxy-alpha-D-galact-4-enuronosyl groups at their non-reducing ends.
  Cofactors: Ca(2+)
  Location: Secreted
Step 2 of 5: Pectate lyase C, gene pelC (BSU34950), UniProt O34310, EC 4.2.2.2, 4.2.2.10
  Eliminative cleavage of (1->4)-alpha-D-galacturonan to give oligosaccharides with 4-deoxy-alpha-D-galact-4-enuronosyl groups at their non-reducing ends.
  Eliminative cleavage of (1->4)-alpha-D-galacturonan methyl ester to give oligosaccharides with 4-deoxy-6-O-methyl-alpha-D-galact-4-enuronosyl groups at their non-reducing ends.
  Cofactors: Ca(2+)
  Location: Secreted
Step 4 of 5: 4-deoxy-L-threo-5-hexosulose-uronate ketol-isomerase, gene kduI (BSU22130), UniProt P50843, EC 5.3.1.17
  5-dehydro-4-deoxy-D-glucuronate = 3-deoxy-D-glycero-2,5-hexodiulosonate [RHEA:23896]
  Cofactors: Zn(2+)
Step 5 of 5: 2-dehydro-3-deoxy-D-gluconate 5-dehydrogenase, gene kduD (BSU22140), UniProt P50842, EC 1.1.1.127
  2-dehydro-3-deoxy-D-gluconate + NAD(+) = 3-deoxy-D-glycero-2,5-hexodiulosonate + NADH + H(+) [RHEA:24232]
  Function: Catalyzes the reduction of 2,5-diketo-3-deoxygluconate (DKII or 4,6-dihydroxy-2,5-dioxohexanoate) into 2-keto-3-deoxygluconate (KDG or 2-dehydro-3-deoxygluconate) with a concomitant oxidation of NADH.

Pathway: pectin degradation (glycan metabolism) in Bacillus subtilis (strain 168).
